EC 2.7.4.18: farnesyl-diphosphate kinase (BRENDA)
Synonyms: farnesyl pyrophosphate kinase, kinase (phosphorylating), farnesyl diphosphate, kinase, farnesyl diphosphate (phosphorylating)

Protein:
- LiLy-I; Fusarium fujikuroi, Fusarium fujikuroi LiLy-I [Shechter 1974, Shechter 1973]

Natural substrates and products:
- AMP + trans-farnesyl triphosphate -> ?; Fusarium fujikuroi [Shechter 1973]
- AMP + trans-farnesyl triphosphate -> ? (possible physiological role in biosynthesis of C15 and higher terpenoids in Gibberella fujikuroi); Fusarium fujikuroi [Shechter 1974]
- ATP + trans-farnesyl diphosphate -> ? (possibly involved in control of biosynthesis of terpenoids in Gibberella fujikuroi); Fusarium fujikuroi [Shechter 1973]

Substrates and products:
- 2'-deoxy-adenosine 5'-phosphate + trans-farnesyl diphosphate -> 2'-deoxyadenosine + trans-farnesyl triphosphate (24.1% of the activity with ATP); Fusarium fujikuroi [Shechter 1974]
- 2'-deoxy-adenosine 5'-triphosphate + trans-farnesyl diphosphate -> 2'-deoxyadenosine 5'-diphosphate + trans-farnesyl triphosphate (9% of activity compared to ATP); Fusarium fujikuroi, Fusarium fujikuroi LiLy-I [Shechter 1973]
- 2'-deoxy-uridine 5'-phosphate + trans-farnesyl diphosphate -> 2'-deoxyuridine + trans-farnesyl triphosphate (6% of the activity with ATP); Fusarium fujikuroi [Shechter 1974]
- ADP + trans-farnesyl diphosphate -> AMP + trans-farnesyl triphosphate (5'-ADP, 32% of activity compared to ATP); Fusarium fujikuroi, Fusarium fujikuroi LiLy-I [Shechter 1974, Shechter 1973]
- AMP + trans-farnesyl diphosphate -> adenosine + trans-farnesyl triphosphate (6% of activity compared to ATP); Fusarium fujikuroi [Shechter 1973]
- AMP + trans-farnesyl triphosphate -> ADP + trans-farnesyl diphosphate (5'-AMP, 82.8% of the activity with ATP); Fusarium fujikuroi, Fusarium fujikuroi LiLy-I [Shechter 1974]
- AMP + trans-farnesyl triphosphate <=> ADP + ATP + trans-farnesyl diphosphate (product: ADP and ATP are produced when the reaction is performed in the presence of AMP. ADP is the immediate product of the reaction. The formation of ATP is a second order reaction with respect to farnesyl triphosphate and lags the formation of ADP); Fusarium fujikuroi, Fusarium fujikuroi LiLy-I [Shechter 1974]
- ATP + trans-farnesyl diphosphate -> ADP + trans-farnesyl triphosphate; Fusarium fujikuroi, Fusarium fujikuroi LiLy-I [Shechter 1973]
- ATP + trans-farnesyl diphosphate <=> ADP + trans-farnesyl triphosphate; Fusarium fujikuroi, Fusarium fujikuroi LiLy-I [Shechter 1974]
- CMP + trans-farnesyl diphosphate -> GDP + trans-farnesyl triphosphate (10% of the activity with ATP); Fusarium fujikuroi, Fusarium fujikuroi LiLy-I [Shechter 1974]
- CTP + trans-farnesyl diphosphate -> ? (9% of activity compared to ATP); Fusarium fujikuroi, Fusarium fujikuroi LiLy-I [Shechter 1973]
- GDP + trans-farnesyl diphosphate -> GMP + trans-farnesyl triphosphate (8% of activity compared to ATP); Fusarium fujikuroi [Shechter 1973]
- GMP + trans-farnesyl diphosphate -> CDP + trans-farnesyl triphosphate (8.5% of the activity with ATP); Fusarium fujikuroi [Shechter 1974]
- UTP + trans-farnesyl diphosphate -> ? (20% of activity compared to ATP); Fusarium fujikuroi, Fusarium fujikuroi LiLy-I [Shechter 1973]

Metals and ions:
- Mg2+ (absolute requirement for reaction AMP + trans-farnesyl triphosphate, Mn2+ is ineffective in this reaction); Fusarium fujikuroi [Shechter 1974]
- Mg2+ (requirement for reaction ATP + trans-farnesyl diphosphate); Fusarium fujikuroi [Shechter 1973]
- Mn2+ (substituted for Mg2+ in reaction ATP + trans-farnesyl diphosphate: about 36% of activity compared to Mg2+); Fusarium fujikuroi [Shechter 1973]

Inhibitors (-):
- phosphoenolpyruvate (weak); Fusarium fujikuroi [Shechter 1974]

KM:
- 0.0118 mM for trans-farnesyl triphosphate (pH 7.6, 35°C, reaction with AMP); Fusarium fujikuroi [Shechter 1974]

Source tissue:
- mycelium; Fusarium fujikuroi [Shechter 1973]

Storage:
- -70°C, liquid N2; Fusarium fujikuroi [Shechter 1974, Shechter 1973]

References:
[Shechter 1974] Shechter, I. Phosphate transfer from trans-farnesyl triphosphate to AMP in Gibberella fujikuroi (1974), Biochim. Biophys. Acta, 362, 233-244.
[Shechter 1973] Shechter, I. Biosynthesis of trans-farnesyl triphosphate in Gibberella fujikuroi (1973), Biochim. Biophys. Acta, 316, 222-234.